MNXR186579: reaction in the MetaNetX namespace

Reaction: H(+) + cis-2-chloro-4-carboxymethylenebut-2-en-1,4-olide + chloride = 2-chloro-2-(4-chloro-5-oxo-2H-furan-2-yl)acetate
Mass and charge balanced.
Compounds:
- H(+) (MNXM1; mnx:PROTON), H, charge 1, SMILES [H+]
- cis-2-chloro-4-carboxymethylenebut-2-en-1,4-olide (MNXM732937; chebi:57681), C6H2ClO4, charge -1, SMILES O=C([O-])/C=C1\C=C(Cl)C(=O)O1
- chloride (MNXM735978; chebi:17996), Cl, charge -1, SMILES [Cl-]
- 2-chloro-2-(4-chloro-5-oxo-2H-furan-2-yl)acetate (MNXM818362; metacycM:CPD-19730), C6H3Cl2O4, charge -1, SMILES O=C1OC(C(Cl)C(=O)[O-])C=C1Cl

The same reaction in each source database:
- MetaCyc RXN-18361: 2-chloro-2-(4-chloro-5-oxo-2H-furan-2-yl)acetate => 2-chloro-trans-dienelactone + chloride + H+
- ModelSEED rxn45915: 2-chloro-2-(4-chloro-5-oxo-2H-furan-2-yl)acetate = H+ + Cl- + trans-2-Chlorodienelactone
